SynGO synapse annotation of P2ry2
GO-CAM causal activity model. Organism: Rattus norvegicus.
Rationale: The paper defines pharmacological finger print to implicate P2Y receptors in modulation of transmitter release. Selected figures independently show subcellular fractionation/western blotting and immunocytochemical staining of isolated synaptosomes. Using commercial antibodies characterized for selective signal upon recombinant expression of cDNA the authors evidence both pre (Figure 5C) and post (6B) synaptic localization. 27/10/2017 Pim - The functional data shown in Figs.1-3 is not specific at the gene paralog level. Gene level involvement is inferred from the integration of gene expression data that assumes that the effects shown with non-specific pharmacological tools are mediated by the gene with the highest expression. - I agree to making this BP annotation w/o direct gene level intervention to capture the involvement of purinergic receptors at the synapse. - Two annotations will be made in this phase of the project relating to the data in Fig.3 ('regulation of presynaptic cytosolic calcium levels (GO:0099509)') and in Fig.1-2 ('regulation of SV exocytosis') - The signaling role of the receptors ('purinergic receptor signaling pathway (GO:0035587)') will be implemented in next phase of the project.. Experimental description: Materials and methods: Male Wistar (6-8 weeks of age 140-160g; Harlan Iberica, Barcelona, Spain) were used throughout this study.......

Annotated activities:
1. activity of P2ry2 [PMID 16000618]
   part of: regulation of synaptic vesicle exocytosis (occurs in glutamatergic synapse (part of hippocampal formation)) [PMID 16000618]

Gene products: P2ry2